Pathway figure: TAM Receptor Tyrosine Kinases as Emerging Targets of Innate Immune Checkpoint Blockade for Cancer Therapy
Paper: TAM Receptor Tyrosine Kinases as Emerging Targets of Innate Immune Checkpoint Blockade for Cancer Therapy. Yemsratch T. Akalu, et al. Immunol Rev. ;276(1):165-177. PMC5381815, Figure 2
Possible Homo sapiens genes, matched automatically to the figure's text: TAM, STAT1, SOCS1, SOCS3

Caption: Type I IFN signaling leads to an IFNAR/STAT1 dependent induction of the TAM receptor AXL. Once engaged, the TAM receptor signaling pathway co-opts IFNAR and STAT1 to induce expression of SOCS1 and SOCS3, which suppress the type I IFN cascade and foster tolerogenic function of DCs (left). In the absence of TAM signaling, the induction of SOCS proteins is impaired. Enhanced production of type I IFNs is expected to promote cross-presentation of tumor antigens and upregulation of costimulatory molecules (right).
